L-threonine degradation via oxydo-reductase pathway in Burkholderia mallei (strain SAVP1)

Class: Amino-acid degradation

Sub-pathway: glycine from L-threonine
Step 1 of 2: L-threonine 3-dehydrogenase, gene tdh (BMASAVP1_1152), UniProt A1UXP8, EC 1.1.1.103
  L-threonine + NAD(+) = (2S)-2-amino-3-oxobutanoate + NADH + H(+) [RHEA:13161]
  Cofactors: Zn(2+)
  Location: Cytoplasm
  Evidence for the pathway: by sequence model
